RPS23 (Homo sapiens): relations recorded in Comparative Toxicogenomics Database
This database curates links between chemicals and genes. Its gene-to-gene pairs are inferred by rule, often only because both genes are linked to the same chemical, so the cited papers may not show a direct effect.

RPS23 has its expression controlled by FGF2 [PMID 37664457]; NAT10 [PMID 35877022]; NOG [PMID 27188386].
RPS23 has its state changed by AQP7 [PMID 11972053, 32406909]; AQP9 [PMID 11972053, 19341753, 32406909]; AS3MT [PMID 28537708, 32406909]; CTSL [PMID 23968587, 32406909]; GSTO1 [PMID 16930657, 32406909]; OGA; PNP [PMID 12928150, 19248796, 32406909]; SLCO1B1 [PMID 16479312, 32406909].
RPS23 is affected by 4,4'-sulfonyldiphenol [PMID 31945527]; Bisphenol B [PMID 34186270]; aflatoxin B1 [PMID 27153756]; arsenite(3-) [PMID 32406909]; bisphenol A [PMID 34186270, 37567409]; chloropicrin [PMID 26352163]; dorsomorphin [PMID 27188386]; enzyme inhibitor [PMID 23301498]; ivermectin [PMID 32959892]; methylmercury chloride [PMID 28001369]; paracetamol [PMID 22230336]; quercetin [PMID 21632981]; ribonucleotide; sodium arsenite [PMID 30528433]; sunitinib [PMID 31533062]; temozolomide [PMID 31758290]; thimerosal [PMID 27188386]; trichostatin A [PMID 24935251, 26272509, 27188386, 28542535]; valproic acid [PMID 29154799].
RPS23 is in a complex with G3BP1.